Candidate Homo sapiens genes, from OCR of the figure and alias matching: HRAS, KRAS, PMAIP1, RAF1, PIK3CA, PIK3CG, PIK3R3, PIK3R4, PIK3CB, PIK3CD, PIK3R5, PIK3R6, MAP2K1, MAPK3, MAPK1

Caption: Inhibition of Gal-1 by OTX008 results in HRAS mistargeting to the cell membrane, leading to the blockage of mitogen-activated protein kinase mitogenic pathway, whereas rapamycin decreases mammalian target of rapamycinsurvival signaling. Combination of OTX008 and rapamycin yields more effective treatment against tumor progression. Blockage of Gal-3 with MCP/GSC-100 activates caspase-8 and -9 pathways and induces NOXA protein, leading to decrease in MCL-1 and BCL-XL. Inhibition of nuclear Gal-3 induces cell-cycle inhibitor p21Cip1 expression and blocks the expression of cyclins, leading to cell death. Inhibition of Gal-3 with MCP/GSC-100 reduces KRAS-activated tumor progression. The combined treatment using MCP/GCS-100 and rapamycin together, however, has revealed more promising results in the KRAS mutant tumor progression experimental models. Figure is modified from []
Paper: Decoding the sweet regulation of apoptosis: the role of glycosylation and galectins in apoptotic signaling pathways. Kamil Seyrek, et al. Cell Death Differ. 2019 Jun;26(6):981-993. PMC6748114, F4
Pathway figure: Decoding the sweet regulation of apoptosis: the role of glycosylation and galectins in apoptotic signaling pathways
